LIMK1 (LIM domain kinase 1)
Homo sapiens, iPTMnet

Substrates (phosphorylation sites) (4):
- CFL1 (cofilin 1): S3 (HPRD); S3 (neXtProt); S3 (SIGNOR); PMID 11340065, 11418599, 11925442, 18491316, 18578522, 18669648, 18702456, 19413330, 19651622, 20058876, 20068231, 9655398 and 1 more
- CFL2 (cofilin 2): S3 (HPRD); S3 (SIGNOR); PMID 12684437, 19413330, 19651622, 20068231, 8824278, 9655398
- LIMK1 (LIM domain kinase 1): S298 (HPRD); S310 (HPRD); PMID 17192257, 18691976, 19413330, 18669648, 18707149, 19664994
- MMP14 (matrix metallopeptidase 14): Y573 (RLIMS-P); PMID 27116935
